NAA30: pathway-derived functional interactions
Reactome functional interaction network. Organism: Homo sapiens.

NAA30 acts on [catalysis] ARFRP1.
NAA30 is functionally linked, without direction, to [same complex] NAA35, NAA38.